KCNIP3: innate immunity interactions
Curated in InnateDB. Organism: Homo sapiens.

Complex of 3 interactors (physical association). pull down, epithelial cell, embryonic kidney cell line, PMID 20154682
KCNIP3 interacts with TNFAIP3 (physical association). chromatin immunoprecipitation assay, endothelial cell, vascular endothelial cell, PMID 24487321